CsoR regulon
Corynebacterium aurimucosum ATCC 700975, RegPrecise 3

Biological process: Copper resistance
Effector: Copper ion, (Cu+)
Regulator family: CsoR
Regulator locus tag: cauri_2147
Regulog: CsoR - Corynebacteriaceae
Regulator type: Transcription factor
Regulation mode: repressor
Size: 2 genes in 1 operons
Method: comparative genomics reconstruction; positions are relative to the first gene's start codon

Regulated operons:
- copZ-copA. Site: ATACCCCAGGGGGGTAT at -66 (score 6.3). Genes: copZ (cauri_2433): Copper insertion chaperone and transporter component; copA (cauri_2434): Copper-translocating P-type ATPase (EC 3.6.3.4).
